Under carboxylated clotting factors will not assemble on cell surfaces to form clot, Failure of secondary hemostasis
Key event 1122, AOP-Wiki

Level of organisation: Tissue
Component: process hemostasis (GO:0007599), action abnormal
Upstream events: Hemostasis, Depletion from blood of fully functional carboxylated clotting factors
Downstream events: Failure in vascular repair mechanisms, Unresolved blood loss (hemorrhage)

Part of:
- Anticoagulant rodenticide inhibition of vitamin K epoxide reductase resulting coagulopathy and hemorrhage (AOP 187, as key event)